A KEGG ortholog group

[Functional classification]
- KEGG Orthology (KO) > Brite Hierarchies > Protein families: genetic information processing > Ubiquitin system
- Ubiquitin system > Ubiquitin ligases (E3) > Multi subunit Ring-finger type E3 > SCF complex > Target recognizing subunit (F-box)

This ortholog is F-box protein 21.
KEGG ortholog K10301
Symbol: FBXO21

[Genes in model organisms]
- Homo sapiens (human): FBXO21
- Mus musculus (house mouse): Fbxo21
- Rattus norvegicus (rat): Fbxo21
- Danio rerio (zebrafish): fbxo21

[References]
- Yu Z et al. Lys29-linkage of ASK1 by Skp1-Cullin 1-Fbxo21 ubiquitin ligase complex is required for antiviral innate response. Elife 5:e14087 (2016) doi:10.7554/eLife.14087
